A compound

[Properties]
  Formula: C38H50N2O11
  Exact mass: 710.3415
  Mol weight: 710.81

[Classification]
  Phytochemical compounds > Alkaloids > Alkaloids derived by amination reactions > Terpenoid alkaloids

Name of this compound: Nudicauline
KEGG compound C08702

[Cross-references]
  CAS: 99815-83-5
  PubChem: 10895
  ChEBI: 7657
  KNApSAcK: C00001658
  J-GLOBAL: J492.838E
